Possible Homo sapiens genes, matched automatically to the figure's text: PKD1, PTEN, TSC1, RHEB, FOXO1, GSK3B, MAML1, RBPJ

Caption: Activation of PI3K/Akt and Notch signaling pathways in macrophages. When bound to CSF‐1, phosphorylation sites in intracellular segment of CSF‐1R activate PI3K to initiate PI3K/Akt signaling pathway. Akt regulates the proliferation, polarization, and survival of macrophages by activating or inhibiting transcription factors such as FoxO1, GSK‐3β, and C/EBPβ. PTEN and lactic acid are negative regulators of this pathway, while glycine and ROS promoted the signaling response by inhibiting PTEN. The binding of Notch to its ligand Dll4 results in the release of Notch intracellular domain into the nucleus and the formation of transcription activation complex to promote the expression of M1‐related genes in macrophages. In addition, Jagged1‐Notch axis promotes M2‐related genes expression in tumor‐associated macrophages. Abbreviations: CSF‐1, colony‐stimulating factor‐1; CSF‐1R, colony‐stimulating factor‐1 receptor; PI3K, phosphatidylinositol 3‐kinase; SFK, Src family tyrosine kinases; RSK, ribosome protein subunit 6 kinase; PTEN, phosphatase and tensin homolog deleted on chromosome ten; PIP2, phosphati‐dylinositol‐4,5‐bisphosphate; PIP3, phosphati‐dylinositol‐3,4,5‐triphosphate; PKD, protein kinase D; mTORC, mammalian target‐of‐rapamycin complex; TSC, tuberous sclerosis complex; FoxO1, forkhead box protein O1; GSK‐3β, glycogen synthase kinase‐3β; C/EBPβ, CCAAT/enhancer binding protein β; Dll4, Delta‐like 4; NICD, Notch intracellular domain; MAML1, mastermind‐like transcriptional coactivator 1; RBPJ, recombination signal binding protein for immunoglobulin κJ region. (Created with BioRender.com).
Paper: Signaling pathways in macrophages: molecular mechanisms and therapeutic targets. Ming Li, et al. MedComm (2020). 2023 Oct;4(5):e349. PMC10495745, F3
Pathway figure: Activation of PI3K/Akt and Notch signaling pathways in macrophages
